Pathway figure: NR4A family members in myeloid cells and leukemia
Paper: Role of NR4A family members in myeloid cells and leukemia. Salix Boulet, et al. Curr Res Immunol. 2022;3:23-36. PMC9040138, F4
Candidate Homo sapiens genes, from OCR of the figure and alias matching: GSK3A, GSK3B, IRF6, NR4A1, NFKB1, RELA, RELB, REL, NFKB2, SYT1, GORASP1, WNK1, RCOR1, CD40, ARHGEF7, ASCC1, H3P40, MAPK1, MAPK3, MAPK11, MAPK12, MAPK13, MAPK14, MAPK8, MAPK9, MAPK10, CRK, AIMP2, GRAP2, AHSA1, POLDIP2, NOS2, ISYNA1, TNF

Caption: Molecular inhibition of the NFκB pathway by NR4As in macrophages/microglia. (A) GSK-3 phosphorylates the NFκB p65 subunit, which allows for docking of NR4A on NFκB bound to DNA promoter region. NR4A1 or NR4A2 is then capable of recruiting CoREST, which removes the NFκB subunits from their target DNA. This process, where NR4A acts as an intermediate to mediate transcriptional repression without directly binding to DNA is termed transrepression. (B) Interaction of NR4A1 with NFκB is inhibited by p38 MAPK phosphorylation. Once so phosphorylated, NR4A1 no longer inhibits the NFκB pathway and the inflammatory response is maintained. The chemical compound n-pentyl 2-(3,5-dihydroxy-2-nonanoylphenyl)acetate (PDNPA) inhibits the interaction between p38 and NR4A1 and could thus be used as an inhibitor of inflammation.
